# MalR regulon

Organism: Bacteroides uniformis ATCC 8492
Source: RegPrecise 3
Regulator type: Transcription factor
Regulation mode: repressor
Size: 10 genes in 7 operons
Method: comparative genomics reconstruction; positions are relative to the first gene's start codon

Regulated operons:
- susB. Site: TCATGCAAACGTTTGCCGAC at -109 (score 5.7). Genes: susB (BACUNI_01476): Alpha-glucosidase SusB (EC 3.2.1.20).
- malR-malP. Site: GTCCGCAATCGTTTGCACAA at -127 (score 5.7). Genes: malR (BACUNI_01203): Predicted maltose-responsive transcriptional regulator, LacI family; malP (BACUNI_01202): Predicted maltose transporter, GPH family.
- bgaA-BoGH2A. Site: TTGTGCAAACGATTGCGGAC at -78 (score 5.7). Genes: bgaA (BACUNI_01204): Arabinogalactan endo-1,4-beta-galactosidase; BoGH2A (BACUNI_01205): Beta-galactosidase (EC 3.2.1.23).
- glgP-gys. Site: TTCCGCAAACGATTGTTTAT at -116 (score 5.1). Genes: glgP (BACUNI_01811): Glycogen phosphorylase (EC 2.4.1.1); gys (BACUNI_01812): Glycogen [starch] synthase, eukaryotic (EC 2.4.1.11).
- susA. Site: CAATGAAAACGTTTGCATAA at -107 (score 6.1). Genes: susA (BACUNI_01464): Alpha-amylase (Neopullulanase) SusA (EC 3.2.1.135).
- glgB. Site: ATATGCAAACGTTTTCGTGA at -108 (score 5.7). Genes: glgB (BACUNI_01214): 1,4-alpha-glucan branching enzyme (EC 2.4.1.18).
- susC. Site: GCATGCAATCGTTTGCACTG at -191 (score 5.6). Genes: susC (BACUNI_01209): TonB-dependent outer membrane transporter of maltooligosaccharides.

Biological process: Maltose utilization
Effector: Maltose
Regulator family: LacI
Regulator locus tag: BACUNI_01203
Regulog: MalR - Bacteroidaceae
